PHOSPHO-TORS (cpd29523) in ModelSEED biochemistry

Formed in:
- ATP + TORS-CPLX <=> ADP + PHOSPHO-TORS (rxn28771)
Consumed in:
- PHOSPHO-TORS <=> PHOSPHO-TORASP (rxn29015)